jadomycin biosynthesis

Source: MetaCyc pathway diagram

Processes:
1. acetyl-CoA + hydrogencarbonate + ATP => malonyl-CoA + ADP + H+ + phosphate
   catalysed by: YMR207C; acetyl-CoA carboxylase 2; acetyl-CoA carboxylase 1; JadJ; AT1G36160.1
2. H2O + malonyl-CoA + 9 H+ => coenzyme A + 3,5,7,9,11,13,15,17,19-nonaoxoicosanoate + CO2
   catalysed by: jadomycin polyketide synthase complex (JadA, JadC, JadB); elloramycin polyketide synthase complex (ElmK, ElmM, ElmL); tetracenomycin C polyketide synthase complex (TcmM, TcmK, TcmL)
3. 4 H+ + 3,5,7,9,11,13,15,17,19-nonaoxoicosanoate + O2 + 3 NADPH => UWM6 + 5 H2O + 3 NADP+ + CO2
   catalysed by: JadDEI (JadD, JadE, JadI)
4. UWM6 => prejadomycin + H2O
   catalysed by: JadF
5. H+ + prejadomycin + O2 + NAD(P)H => 2 H2O + NAD(P)+ + 8-methyltetraphene-1,5,6,11,12-pentol
   catalysed by: JadH
6. 8-methyltetraphene-1,5,6,11,12-pentol + O2 => dehydrorabelomycin + hydrogen peroxide
7. dehydrorabelomycin + O2 => 3-(2-formyl-6-hydroxy-4-methylphenyl)-8-hydroxy-1,4-dioxonaphthalene-2-carboxylate + H+
   catalysed by: JadG
8. 3-(2-formyl-6-hydroxy-4-methylphenyl)-8-hydroxy-1,4-dioxonaphthalene-2-carboxylate + ile => CO2 + jadomycin A + H2O
9. jadomycin A + dTDP-β-L-digitoxose => jadomycin B + H+ + dTDP
   catalysed by: JadS

Identifier: PWY-6679
